Reaction: UDP + beta-D-Galactopyranosyl-(1->4)-beta-D-galactopyranosyl-(1->4)-D-galactose = N-Acetyl-D-glucosaminyldiphosphodolichol + UDP-N-acetyl-alpha-D-glucosamine
Not balanced or not checked.
Compounds:
- UDP (MNXM1102128; chebi:58223), C9H11N2O12P2, charge -3, SMILES O=C1C=CN([C@@H]2O[C@H](COP(=O)([O-])OP(=O)([O-])[O-])[C@@H](O)[C@H]2O)C(=O)N1
- beta-D-Galactopyranosyl-(1->4)-beta-D-galactopyranosyl-(1->4)-D-galactose (MNXM93431; chebi:173277), C18H32O16, charge 0, SMILES OCC1OC(OC2C(CO)OC(OC3C(CO)OC(O)C(O)C3O)C(O)C2O)C(O)C(O)C1O
- N-Acetyl-D-glucosaminyldiphosphodolichol (MNXM1103900; seedM:cpd12559)
- UDP-N-acetyl-alpha-D-glucosamine (MNXM1104529; chebi:57705), C17H25N3O17P2, charge -2, SMILES CC(=O)N[C@H]1[C@@H](OP(=O)([O-])OP(=O)([O-])OC[C@H]2O[C@@H](N3C=CC(=O)NC3=O)[C@H](O)[C@@H]2O)O[C@H](CO)[C@@H](O)[C@@H]1O

The same reaction in each source database:
- ModelSEED: UDP-N-acetylglucosamine + N-Acetyl-D-glucosaminyldiphosphodolichol = UDP + Glycan

Names: R_R05970_c; R_R05970_p

Source identifiers: ModelSEED rxn31485, ModelSEED rxn31486
MetaNetX MNXR179829
